# Nav1.9
Class: voltage-gated ion channel
Family: Voltage-gated sodium channels (NaV)
Genes: human SCN11A; mouse Scn11a; rat Scn11a

Ligands:
- ANP-230 (channel blocker; pIC50 5.2; human; At resting state; PMID 38776832)
- tetrodotoxin (channel blocker, pore blocker, family selective; pIC50 4.4; rat; PMID 10594087)